Dominating microbial community functions along the Hainich CZE aquifer assemblages
Biogeochemical Regimes in Shallow Aquifers Reflect the Metabolic Coupling of the Elements Nitrogen, Sulfur, and Carbon. Carl-Eric Wegner, et al. Appl Environ Microbiol. 2019 Mar 1;85(5):e02346-18. PMC6384109, F6

Dominating microbial community functions along the Hainich CZE aquifer assemblages. The visualization represents a summary of the findings presented in to . Values in parentheses refer to summed relative abundances of gene functions linked to the respective processes (e.g., nitrification) on the metagenome and metatranscriptome levels. WLP, Wood-Ljungdahl pathway; CBB, Calvin-Benson-Bassham; rTCA, reductive tricarboxylic acid; 3H4H, 3-hydroxypropionate/4-hydroxybutyrate; [CH2O]n, biomass; AOA, ammonia-oxidizing archaea.
